Text mining of the figure suggests these Homo sapiens genes: LPL, ANGPTL3, ANGPTL4, IGF1

Caption: Potential cross talk between lipid/glucidic metabolism and cancer. Molecular pathways involved in communication between lipid/glucidic metabolism and cancer highlighting the key roles of PPAR and ANGPTL4. Abbreviations: ANGPTL3, angiopoietin-like 3; ANGPTL4, angiopoietin-like 4; Cox-2, cyclooxygenase-2; ERK, extracellular signal-regulated kinases; FFA, free fatty acids; HIF-1α, hypoxia-inducible factor-1 alpha; IGF-1, insulin-like growth factor-1; IL-1β, interleukin-1 beta; IL-6, interleukin-6; IL-8, interleukin-8; LDL, low-density lipoprotein; LPL, lipoprotein lipase; MAPK, mitogen-activated protein kinase; PAI-1, plasminogen activator inhibitor-1; PGE2, prostaglandin E2; PKBα, protein kinase B alpha; PPARs, peroxisome proliferator-activated receptors; ROS, reactive oxygen species; Src, V-SRC Avian Sarcoma (Schmidt-Ruppin A-2) Viral Oncogene; TG, triglycerides; TNF-α, tumor necrosis factor-alpha.
Paper: Potential Role of ANGPTL4 in the Cross Talk between Metabolism and Cancer through PPAR Signaling Pathway. Laura La Paglia, et al. PPAR Res. 2017;2017:8187235. PMC5274667, F6
Pathway figure: Cross talk between lipid/glucidic metabolism and cancer
